EC 2.5.1.6: methionine adenosyltransferase (BRENDA) (part 5 of 6)
Reaction: ATP + L-methionine + H2O = phosphate + diphosphate + S-adenosyl-L-methionine

Wang, F.; Singh, S.; Zhang, J.; Huber, T.D.; Helmich, K.E.; Sunkara, M.; Hurley, K.A.; Goff, R.D.; Bingman, C.A.; Morris, A.J.; Thorson, J.S.; Phillips, G.N. Understanding molecular recognition of promiscuity of thermophilic methionine adenosyltransferase sMAT from Sulfolobus solfataricus (2014), FEBS J., 281, 224-239.
Organisms: Saccharolobus solfataricus, Saccharolobus solfataricus P2
Protein: mat (Q980S9) [Saccharolobus solfataricus, Saccharolobus solfataricus P2]
Substrates and products: ATP + (2S)-2-amino-4-(but-3-yn-1-ylselanyl)butanoic acid + H2O -> phosphate + diphosphate + Se-adenosyl-(2S)-2-amino-4-(but-3-yn-1-ylselanyl)butanoic acid (10% of the turnover rate compared to L-methionine) [Saccharolobus solfataricus, Saccharolobus solfataricus P2]; ATP + (2S)-2-amino-4-(but-3-yn-1-ylsulfanyl)butanoic acid + H2O -> phosphate + diphosphate + S-adenosyl-(2S)-2-amino-4-(but-3-yn-1-ylsulfanyl)butanoic acid (30% of the turnover rate compared to L-methionine) [Saccharolobus solfataricus, Saccharolobus solfataricus P2]; ATP + (2S)-2-amino-4-(butylselanyl)butanoic acid + H2O -> phosphate + diphosphate + Se-adenosyl-(2S)-2-amino-4-(butylselanyl)butanoic acid (70% of the turnover rate compared to L-methionine) [Saccharolobus solfataricus, Saccharolobus solfataricus P2]; ATP + (2S)-2-amino-4-(butylsulfanyl)butanoic acid + H2O -> phosphate + diphosphate + S-adenosyl-(2S)-2-amino-4-(butylsulfanyl)butanoic acid (27% of the turnover rate compared to L-methionine) [Saccharolobus solfataricus]; ATP + (2S)-2-amino-4-(ethylselanyl)butanoic acid + H2O -> phosphate + diphosphate + Se-adenosyl-(2S)-2-amino-4-(ethylselanyl)butanoic acid (76% of the turnover rate compared to L-methionine) [Saccharolobus solfataricus]; ATP + (2S)-2-amino-4-(ethylsulfanyl)butanoic acid + H2O -> phosphate + diphosphate + S-adenosyl-(2S)-2-amino-4-(ethylsulfanyl)butanoic acid (84% of the turnover rate compared to L-methionine) [Saccharolobus solfataricus]; ATP + (2S)-2-amino-4-(prop-2-en-1-ylselanyl)butanoic acid + H2O -> phosphate + diphosphate + Se-adenosyl-(2S)-2-amino-4-(prop-2-en-1-ylselanyl)butanoic acid (30% of the turnover rate compared to L-methionine) [Saccharolobus solfataricus]; ATP + (2S)-2-amino-4-(prop-2-en-1-ylsulfanyl)butanoic acid + H2O -> phosphate + diphosphate + S-adenosyl-(2S)-2-amino-4-(prop-2-en-1-ylsulfanyl)butanoic acid (27% of the turnover rate compared to L-methionine) [Saccharolobus solfataricus]; ATP + (2S)-2-amino-4-(prop-2-yn-1-ylselanyl)butanoic acid + H2O -> phosphate + diphosphate + Se-adenosyl-(2S)-2-amino-4-(prop-2-yn-1-ylselanyl)butanoic acid (28% of the turnover rate compared to L-methionine) [Saccharolobus solfataricus]; ATP + (2S)-2-amino-4-(prop-2-yn-1-ylsulfanyl)butanoic acid + H2O -> phosphate + diphosphate + S-adenosyl-(2S)-2-amino-4-(prop-2-yn-1-ylsulfanyl)butanoic acid (36% of the turnover rate compared to L-methionine) [Saccharolobus solfataricus]; ATP + (2S)-2-amino-4-(propan-2-ylselanyl)butanoic acid + H2O -> phosphate + diphosphate + Se-adenosyl-(2S)-2-amino-4-(propan-2-ylselanyl)butanoic acid (40% of the turnover rate compared to L-methionine) [Saccharolobus solfataricus]; ATP + (2S)-2-amino-4-(propan-2-ylsulfanyl)butanoic acid + H2O -> phosphate + diphosphate + S-adenosyl-(2S)-2-amino-4-(propan-2-ylsulfanyl)butanoic acid (53% of the turnover rate compared to L-methionine) [Saccharolobus solfataricus]; ATP + (2S)-2-amino-4-(propylselanyl)butanoic acid + H2O -> phosphate + diphosphate + Se-adenosyl-(2S)-2-amino-4-(propylselanyl)butanoic acid (66% of the turnover rate compared to L-methionine) [Saccharolobus solfataricus]; ATP + (2S)-2-amino-4-(propylsulfanyl)butanoic acid + H2O -> phosphate + diphosphate + S-adenosyl-(2S)-2-amino-4-(propylsulfanyl)butanoic acid (44% of the turnover rate compared to L-methionine) [Saccharolobus solfataricus]; ATP + (2S)-2-amino-4-[(2-azido ethyl)sulfanyl]butanoic acid + H2O -> phosphate + diphosphate + S-adenosyl-(2S)-2-amino-4-[(2-azido ethyl)sulfanyl]butanoic acid (50% of the turnover rate compared to L-methionine) [Saccharolobus solfataricus]; ATP + (2S)-2-amino-4-[(2-methyl propyl)sulfanyl] butanoic acid + H2O -> phosphate + diphosphate + S-adenosyl-(2S)-2-amino-4-[(2-methyl propyl)sulfanyl]butanoic acid (57% of the turnover rate compared to L-methionine) [Saccharolobus solfataricus]; ATP + (2S)-2-amino-4-[(2-methylprop-2-en-1-yl)selanyl]butanoic acid + H2O -> phosphate + diphosphate + Se-adenosyl-(2S)-2-amino-4-[(2-methylprop-2-en-1-yl)selanyl]butanoic acid (46% of the turnover rate compared to L-methionine) [Saccharolobus solfataricus]
Substrates and products: ATP + (2S)-2-amino-4-[(2-methylprop-2-en-1-yl)sulfanyl]butanoic acid + H2O -> phosphate + diphosphate + S-adenosyl-(2S)-2-amino-4-[(2-methylprop-2-en-1-yl)sulfanyl]butanoic acid (15% of the turnover rate compared to L-methionine) [Saccharolobus solfataricus]; ATP + (2S)-2-amino-4-[(2E)-but-2-en-1-ylsulfanyl]butanoic acid + H2O -> phosphate + diphosphate + S-adenosyl-(2S)-2-amino-4-[(2E)-but-2-en-1-ylsulfanyl]butanoic acid (27% of the turnover rate compared to L-methionine) [Saccharolobus solfataricus]; ATP + (2S)-2-amino-4-[(2E)-penta-2,4-dien-1-ylsulfanyl]butanoic acid + H2O -> phosphate + diphosphate + S-adenosyl-(2S)-2-amino-4-[(2E)-penta-2,4-dien-1-ylsulfanyl]butanoic acid (25% of the turnover rate compared to L-methionine) [Saccharolobus solfataricus]; ATP + (2S)-2-amino-4-[(3-azido propyl)sulfanyl]butanoic acid + H2O -> phosphate + diphosphate + S-adenosyl-(2S)-2-amino-4-[(3-azido propyl)sulfanyl]butanoic acid (60% of the turnover rate compared to L-methionine) [Saccharolobus solfataricus]; ATP + (2S)-2-amino-4-[(3-methyl butyl)sulfanyl]butanoic acid + H2O -> phosphate + diphosphate + S-adenosyl-(2S)-2-amino-4-[(3-methyl butyl)sulfanyl] butanoic acid (36% of the turnover rate compared to L-methionine) [Saccharolobus solfataricus]; ATP + (2S)-2-amino-4-[(3-methylbut-2-en-1-yl)selanyl]butanoic acid + H2O -> phosphate + diphosphate + Se-adenosyl-(2S)-2-amino-4-[(3-methylbut-2-en-1-yl)selanyl]butanoic acid (44% of the turnover rate compared to L-methionine) [Saccharolobus solfataricus]; ATP + (2S)-2-amino-4-[(3-methylbut-2-en-1-yl)sulfanyl]butanoic acid + H2O -> phosphate + diphosphate + S-adenosyl-(2S)-2-amino-4-[(3-methylbut-2-en-1-yl)sulfanyl]butanoic acid (12% of the turnover rate compared to L-methionine) [Saccharolobus solfataricus]; ATP + (2S)-2-amino-4-[(cyanomethyl) sulfanyl]butanoic acid + H2O -> phosphate + diphosphate + S-adenosyl-(2S)-2-amino-4-[(cyanomethyl)sulfanyl]butanoic acid (68% of the turnover rate compared to L-methionine) [Saccharolobus solfataricus]; ATP + (2S)-2-amino-4-[(cyanomethyl)selanyl]butanoic acid + H2O -> phosphate + diphosphate + Se-adenosyl-(2S)-2-amino-4-[(cyanomethyl)selanyl]butanoic acid (12% of the turnover rate compared to L-methionine) [Saccharolobus solfataricus]; ATP + (2S)-2-amino-4-[[(2E)-4-aminobut-2-en-1-yl]selanyl]butanoic acid + H2O -> phosphate + diphosphate + Se-adenosyl-(2S)-2-amino-4-[[(2E)-4-aminobut-2-en-1-yl]selanyl]butanoic acid (38% of the turnover rate compared to L-methionine) [Saccharolobus solfataricus]; ATP + (2S)-2-amino-4-[[(2E)-4-azidobut-2-en-1-yl]selanyl]butanoic acid + H2O -> phosphate + diphosphate + Se-adenosyl-(2S)-2-amino-4-[[(2E)-4-azidobut-2-en-1-yl]selanyl]butanoic acid (24% of the turnover rate compared to L-methionine) [Saccharolobus solfataricus]; ATP + (2S)-2-amino-4-[[(2E)-4-azidobut-2-en-1-yl]sulfanyl]butanoic acid + H2O -> phosphate + diphosphate + S-adenosyl-(2S)-2-amino-4-[[(2E)-4-azidobut-2-en-1-yl]sulfanyl]butanoic acid (28% of the turnover rate compared to L-methionine) [Saccharolobus solfataricus]; ATP + L-ethionine + H2O -> phosphate + diphosphate + S-adenosyl-L-ethionine [Saccharolobus solfataricus]; ATP + L-methionine + H2O -> phosphate + diphosphate + S-adenosyl-L-methionine [Saccharolobus solfataricus, Saccharolobus solfataricus P2]; ATP + L-selenomethionine + H2O -> phosphate + diphosphate + Se-adenosyl-L-selenomethionine (as active as L-methionine) [Saccharolobus solfataricus]; the enzyme has the ability to produce a range of differentially alkylated AdoMet analogs in the presence of non-native methionine analogs and ATP [Saccharolobus solfataricus, Saccharolobus solfataricus P2]
KM: 0.0023 mM for L-methionine (pH 8.0, 37°C) [Saccharolobus solfataricus]; 0.0028 mM for L-methionine (pH 8.0, 65°C) [Saccharolobus solfataricus]; 0.0056 mM for L-ethionine (pH 8.0, 37°C) [Saccharolobus solfataricus]; 0.007 mM for L-ethionine (pH 8.0, 65°C) [Saccharolobus solfataricus]; 0.0145 mM for ATP (pH 8.0, 65°C, cosubstrate: L-methionine) [Saccharolobus solfataricus]; 0.0592 mM for ATP (pH 8.0, 65°C, cosubstrate: L-ethionine) [Saccharolobus solfataricus]; 0.0686 mM for ATP (pH 8.0, 37°C, cosubstrate: L-methionine) [Saccharolobus solfataricus]; 0.0969 mM for ATP (pH 8.0, 37°C, cosubstrate: L-ethionine) [Saccharolobus solfataricus]
kcat: 0.0328 s-1 for ATP (pH 8.0, 37°C, cosubstrate: L-methionine) [Saccharolobus solfataricus]; 0.0343 s-1 for L-methionine (pH 8.0, 37°C) [Saccharolobus solfataricus]; 0.039 s-1 for L-ethionine (pH 8.0, 37°C) [Saccharolobus solfataricus]; 0.041 s-1 for ATP (pH 8.0, 37°C, cosubstrate: L-ethionine) [Saccharolobus solfataricus]; 0.047 s-1 for ATP (pH 8.0, 65°C, cosubstrate: L-methionine) [Saccharolobus solfataricus]; 0.049 s-1 for L-methionine (pH 8.0, 65°C) [Saccharolobus solfataricus]; 0.05 s-1 for L-ethionine (pH 8.0, 65°C) [Saccharolobus solfataricus]; 0.052 s-1 for ATP (pH 8.0, 65°C, cosubstrate: L-ethionine) [Saccharolobus solfataricus]
kcat/KM: 0.43 mM-1 s-1 for ATP (pH 8.0, 37°C, cosubstrate: L-ethionine) [Saccharolobus solfataricus]; 0.48 mM-1 s-1 for ATP (pH 8.0, 37°C, cosubstrate: L-methionine) [Saccharolobus solfataricus]; 0.87 mM-1 s-1 for ATP (pH 8.0, 65°C, cosubstrate: L-ethionine) [Saccharolobus solfataricus]; 3.23 mM-1 s-1 for ATP (pH 8.0, 65°C, cosubstrate: L-methionine) [Saccharolobus solfataricus]; 6.95 mM-1 s-1 for L-ethionine (pH 8.0, 37°C) [Saccharolobus solfataricus]; 7.12 mM-1 s-1 for L-ethionine (pH 8.0, 65°C) [Saccharolobus solfataricus]; 14.92 mM-1 s-1 for L-methionine (pH 8.0, 37°C) [Saccharolobus solfataricus]; 17.37 mM-1 s-1 for L-methionine (pH 8.0, 65°C) [Saccharolobus solfataricus]
Crystal structure: sitting drop method at 20°C, crystallization of the enzyme in the S-adenosylmethionine bound, S-adenosylethionine bound and unbound forms [Saccharolobus solfataricus]
Cloning: expression in Escherichia coli [Saccharolobus solfataricus]
Names used: SSO0199 (locus name) [Saccharolobus solfataricus]

Graham, D.E.; Bock, C.L.; Schalk-Hihi, C.; Lu, Z.J.; Markham, G.D. Identification of a highly diverged class of S-adenosylmethionine synthetases in the archaea (2000), J. Biol. Chem., 275, 4055-4059.
Organisms: Methanocaldococcus jannaschii, Methanocaldococcus jannaschii DSM 2661
Protein: mat (Q58605) [Methanocaldococcus jannaschii, Methanocaldococcus jannaschii DSM 2661]
Natural substrates and products: ATP + L-methionine + H2O -> phosphate + diphosphate + S-adenosyl-L-methionine (biosynthesis of S-adenosyl-L-methionine) [Methanocaldococcus jannaschii, Methanocaldococcus jannaschii DSM 2661]
Substrates and products: ATP + L-methionine + H2O -> phosphate + diphosphate + S-adenosyl-L-methionine (two-step reaction in which reaction of ATP and methionine initially yields the S-adenosyl-L-methionine and tripolyphosphate. The tripolyphosphate remains enzyme-bound and is cleaved to diphosphate and phosphate before product release) [Methanocaldococcus jannaschii, Methanocaldococcus jannaschii DSM 2661]; ITP + L-methionine + H2O -> ? [Methanocaldococcus jannaschii, Methanocaldococcus jannaschii DSM 2661]
Metals and ions: K+ (half-maximal activation at 25 mM KCl) [Methanocaldococcus jannaschii]; Mg2+ (no activity is detectable in the absence of Mg2+, and maximal activity is observed at 10 mM MgCl2 when ATP is present at 5 mM, indicating that MgATP is probably the true substrate) [Methanocaldococcus jannaschii]
KM: 0.14 mM for L-methionine (pH 8.0, 58°C) [Methanocaldococcus jannaschii]; 0.25 mM for ATP (pH 8.0, 58°C) [Methanocaldococcus jannaschii]; 1.4 mM for ITP (pH 8.0, 58°C) [Methanocaldococcus jannaschii]
Function: physiological function (the enzyme is involved in biosynthesis of S-adenosyl-L-methionine) [Methanocaldococcus jannaschii]
pH optimum: 8 (assay at) [Methanocaldococcus jannaschii]
Temperature optimum: 58 °C (assay at) [Methanocaldococcus jannaschii]
Cloning: expression in Escherichia coli [Methanocaldococcus jannaschii]
Names used: MAT [Methanocaldococcus jannaschii]; MJ1208 (locus name) [Methanocaldococcus jannaschii]

Porcelli, M.; Ilisso, C.P.; De Leo, E.; Cacciapuoti, G. Biochemical characterization of a thermostable adenosylmethionine synthetase from the archaeon Pyrococcus furiosus with high catalytic power (2015), Appl. Biochem. Biotechnol., 175, 2916-33.
Organisms: Pyrococcus furiosus
Protein: mat (Q8TZW1)
Natural substrates and products: ATP + L-methionine + H2O -> phosphate + diphosphate + S-adenosyl-L-methionine (the enzyme plays a key role in the biogenesis of S-adenosyl-L-methionine)
Substrates and products: ATP + L-methionine + H2O -> phosphate + diphosphate + S-adenosyl-L-methionine
Metals and ions: Mg2+ (absolutely dependent upon the presence of Mg2+, suggesting that a Mg2+-ATP complex functions as substrate. Maximal activity is obtained at a Mg2+ concentration of 20 mM); no stimulatory effect by K+ has been observed even at high concentration (40 mM)
KM: 0.031 mM for L-methionine (pH 8.0, 80°C); 0.115 mM for ATP (pH 8.0, 80°C)
kcat: 7.5 s-1 for ATP (pH 8.0, 80°C); 7.5 s-1 for L-methionine (pH 8.0, 80°C)
kcat/KM: 65.2 mM-1 s-1 for ATP (pH 8.0, 80°C); 242 mM-1 s-1 for L-methionine (pH 8.0, 80°C)
Specific activity: 4.3 µmol/min/mg (pH 8.0, 80°C)
Function: metabolism (the enzyme plays a key role in the biogenesis of S-adenosyl-L-methionine)
Subunits: homodimer (2 * 45000, SDS-PAGE); homodimer (2 * 44279, calculated from sequence)
Molecular weight: 44279 Da (2 * 44279, calculated from sequence); 45000 Da (2 * 45000, SDS-PAGE); 90000 Da (gel filtration)
pH optimum: 8
pH range: 7-9 (half of the maximal activity at pH 7 and 9)
Temperature optimum: 90 °C
Temperature range: 70-105 °C (70°C: about 55% of maximal activity, 105°C: about 60% of maximal activity)
pI: 5.52 (calculated from sequence)
Thermal stability: 70 °C (1 h, stable); 80 °C (1 h, 20% loss of activity); 95 °C (half-life: 23 min); 99 °C (Tm-value); 100 °C (half-life: 5 min)
Stability: limited proteolysis experiments indicate that the proteolytic cleavage site is localized at Lys148 and that the C-terminal peptide is necessary for the integrity of the active site
Organic solvents: guanidine-HCl (midpoint transition is 3.2 M)
Cloning: expression in Escheriochia coli
Purification: recombinant protein
Names used: PF1866; PfMAT

Zano, S.P.; Pavlovsky, A.G.; Viola, R.E. Structure of an unusual S-adenosylmethionine synthetase from Campylobacter jejuni (2014), Acta Crystallogr. Sect. D, 70, 442-450.
Organisms: Campylobacter jejuni
Natural substrates and products: ATP + L-methionine + H2O -> phosphate + diphosphate + S-adenosyl-L-methionine
Metals and ions: Mg2+ (the enzyme requires two divalent metal ions in the active site)
Subunits: homodimer
Crystal structure: using 50 mM Tris-HCl pH 8.0, 200 mM KCl, 2% (w/v) ethylene glycol, 1 mM dithiothreitol, 12-16% (w/v) polyethylene glycol 8000
Cloning: expressed in Escherichia coli BL21(DE3) cells
Purification: Ni-IMAC column chromatography and Source 30Q column chromatography
Names used: AdoMet synthetase; MAT

Yao, G.; Qin, X.; Chu, J.; Wu, X.; Qian, J. Expression, purification, and characterization of a recombinant methionine adenosyltransferase pDS16 in Pichia pastoris (2014), Appl. Biochem. Biotechnol., 172, 1241-1253.
Organisms: Escherichia coli
Natural substrates and products: ATP + L-methionine + H2O -> phosphate + diphosphate + S-adenosyl-L-methionine
Metals and ions: K+ (required); Mg2+ (required)
Inhibitors (-): Ca2+ (about 5% residual activity at 10 mM); Co2+ (about 45% residual activity at 10 mM); Cu2+ (complete inhibition at 10 mM); Fe2+ (about 15% residual activity at 10 mM); Mn2+ (about 80% residual activity at 10 mM); Ni2+ (about 1% residual activity at 10 mM); Zn2+ (about 10% residual activity at 10 mM)
KM: 0.85 mM for L-methionine (at pH 8.5 and 45°C); 1.72 mM for ATP (at pH 8.5 and 45°C)
Specific activity: 0.068 µmol/min/mg (crude enzyme, at pH 8.5 and 45°C); 1.828 µmol/min/mg (after 26.9fold purification, at pH 8.5 and 45°C)
Subunits: x * 43000, SDS-PAGE
Molecular weight: 43000 Da (x * 43000, SDS-PAGE)
pH optimum: 8.5
pH range: 7.5-10 (more than 50% activity between pH 7.5 and 10.0)
Temperature optimum: 45 °C
Temperature range: 20-60 °C (about 20% activity at 20°C, about 30% activity at 30°C, about 80% activity at 35°C, about 90% activity at 40°C, 100% at 45°C, about 850% activity at 50°C, about 45% activity at 60°C, and no activity at 70°C)
pI: 5.5 (isoelectric focusing)
Thermal stability: 20-40 °C (the enzyme activity remains stable after 2 h preincubation at 20-40°C in Tris-HCl (pH 8.9))
Cloning: expressed in Pichia pastoris G115S cells
Purification: ammonium sulfate precipitation and phenyl Sepharose 6 column chromatography
Names used: MAT; methionine adenosyltransferase; pDS16

Shafqat, N.; Muniz, J.R.; Pilka, E.S.; Papagrigoriou, E.; von Delft, F.; Oppermann, U.; Yue, W.W. Insight into S-adenosylmethionine biosynthesis from the crystal structures of the human methionine adenosyltransferase catalytic and regulatory subunits (2013), Biochem. J., 452, 27-36.
Organisms: Homo sapiens
Protein: MAT2A (P31153), MAT1A (Q00266) (MAT2A (P31153): isoform MAT2A; MAT1A (Q00266): isoform MAT1A)
Natural substrates and products: ATP + L-methionine + H2O -> phosphate + diphosphate + S-adenosyl-L-methionine
Source tissue: liver (isoform MAT1A)
Variants: A55D (the mutation reduces the enzyme activity by more than 50%); D258G (the mutation reduces the enzyme activity by more than 50%); I322M (the mutation reduces the enzyme activity by more than 50%); R264H (the mutation almost completely abolishes enzyme activity)
Subunits: homodimer (x-ray crystallography)
Crystal structure: sitting drop vapor diffusion method; sitting drop vapor diffusion method, using
Cloning: expressed in Escherichia coli BL21(DE3) cells
Purification: Ni-NTA column chromatography, HiTrap HP-Q column chromatography, and Superdex 200 gel filtration
Names used: MAT1A (isoform); MAT2A (isoform); methionine adenosyltransferase; S-adenosylmethionine synthetase

Wijayasinghe, Y.S.; Blumenthal, R.M.; Viola, R.E. Producing proficient methyl donors from alternative substrates of S-adenosylmethionine synthetase (2014), Biochemistry, 53, 1521-1526.
Organisms: Campylobacter jejuni, Neisseria meningitidis
Natural substrates and products: ATP + L-methionine + H2O -> phosphate + diphosphate + S-adenosyl-L-methionine [Neisseria meningitidis, Campylobacter jejuni]
Substrates and products: ATP + L-methionine ethyl ester + H2O -> ? (excellent substrate) [Neisseria meningitidis, Campylobacter jejuni]; ATP + L-methionine methyl ester + H2O -> ? [Neisseria meningitidis, Campylobacter jejuni]; N-acetyl-L-methionine and N,N-dimethyl-L-methionine are very poor substrates [Neisseria meningitidis, Campylobacter jejuni]
Metals and ions: Mg2+ (required) [Neisseria meningitidis, Campylobacter jejuni]
Cloning: expressed in Escherichia coli BL21(DE3) cells [Neisseria meningitidis, Campylobacter jejuni]
Purification: nickel affinity column chromatography [Neisseria meningitidis, Campylobacter jejuni]
Names used: AdoMet synthetase [Neisseria meningitidis, Campylobacter jejuni]; MetK [Neisseria meningitidis, Campylobacter jejuni]; S-adenosylmethionine synthetase [Neisseria meningitidis, Campylobacter jejuni]

Han, G.; Hu, X.; Wang, X. Overexpression of methionine adenosyltransferase in Corynebacterium glutamicum for production of S-adenosyl-L-methionine (2016), Biotechnol. Appl. Biochem., 63, 679-689.
Organisms: Corynebacterium glutamicum, Corynebacterium glutamicum ATCC 13032
Protein: metK (Q9K5E4) [Corynebacterium glutamicum, Corynebacterium glutamicum ATCC 13032]
Natural substrates and products: ATP + L-methionine + H2O -> phosphate + diphosphate + S-adenosyl-L-methionine [Corynebacterium glutamicum, Corynebacterium glutamicum ATCC 13032]
KM: 0.51 mM for L-methionine (at pH 8.5 and 35°C) [Corynebacterium glutamicum]; 2.07 mM for ATP (at pH 8.5 and 35°C) [Corynebacterium glutamicum]
Subunits: x * 43000, SDS-PAGE [Corynebacterium glutamicum]; x * 44100, calculated from amino acid sequence [Corynebacterium glutamicum]
Molecular weight: 43000 Da (x * 43000, SDS-PAGE) [Corynebacterium glutamicum]; 44100 Da [Corynebacterium glutamicum]
pH optimum: 8.5 [Corynebacterium glutamicum]
pH range: 6-11 (the activity is significantly reduced at pH values below 6.0 or above 11.0) [Corynebacterium glutamicum]
Temperature optimum: 35 °C [Corynebacterium glutamicum]
Temperature range: 45-50 °C (the activity of MetK does not change much when temperature is above 45°C, and 70% of the maximal activity is maintained at 50°C. At 60°C, the enzyme shows no methionine adenosyltransferase activity) [Corynebacterium glutamicum]
Cloning: expressed in Escherichia coli BL21(DE3) cells [Corynebacterium glutamicum]
Purification: Ni-NTA column chromatography, and gel filtration [Corynebacterium glutamicum]
Names used: methionine adenosyltransferase [Corynebacterium glutamicum]; MetK [Corynebacterium glutamicum]

Schlesier, J.; Siegrist, J.; Gerhardt, S.; Erb, A.; Blaesi, S.; Richter, M.; Einsle, O.; Andexer, J.N. Structural and functional characterisation of the methionine adenosyltransferase from Thermococcus kodakarensis (2013), BMC Struct. Biol., 13, 22.
Organisms: Thermococcus kodakarensis
Natural substrates and products: ATP + L-methionine + H2O -> phosphate + diphosphate + S-adenosyl-L-methionine
KM: 0.31 mM for L-methionine (at pH 8.0 and 37°C); 6.54 mM for ATP (at pH 8.0 and 37°C)
Subunits: homodimer (2 * 40000-55000, SDS-PAGE); homodimer (2 * 44300, calculated from amino acid sequence)
Molecular weight: 44300 Da
Crystal structure: sitting drop vapor diffusion method, using 22% (w/v) polyethylene glycol 3350 and 0.2 M sodium citrate
Cloning: expressed in Escherichia coli BL21(DE3) cells
Purification: nickel affinity column chromatography
Names used: MAT; methionine adenosyltransferase; MetK; S-adenosylmethionine synthase

Dippe, M.; Brandt, W.; Rost, H.; Porzel, A.; Schmidt, J.; Wessjohann, L.A. Rationally engineered variants of S-adenosylmethionine (SAM) synthase: reduced product inhibition and synthesis of artificial cofactor homologues (2015), Chem. Commun. (Camb.), 51, 3637-3640.
Organisms: Bacillus subtilis, Bacillus subtilis ATCC 6051
Natural substrates and products: ATP + L-methionine + H2O -> phosphate + diphosphate + S-adenosyl-L-methionine [Bacillus subtilis, Bacillus subtilis ATCC 6051]
Substrates and products: ATP + D,L-methionine-(methyl-D3) + H2O -> ? [Bacillus subtilis, Bacillus subtilis ATCC 6051]
Variants: I105A/I317A (the conversion of the natural substrate methionine is reduced in this mutant) [Bacillus subtilis]; I105V/I317A (the conversion of the natural substrate methionine is reduced in this mutant) [Bacillus subtilis]
Names used: S-adenosylmethionine synthase [Bacillus subtilis]; SAM synthase [Bacillus subtilis]; SAMS [Bacillus subtilis]

Pajares, M.A.; Alvarez, L.; Perez-Sala, D. How are mammalian methionine adenosyltransferases regulated in the liver? A focus on redox stress (2013), FEBS Lett., 587, 1711-1716.
Organisms: Rattus norvegicus
Natural substrates and products: ATP + L-methionine + H2O -> phosphate + diphosphate + S-adenosyl-L-methionine
Localisation: cytosol
Source tissue: liver
Subunits: homodimer (isoform MAT III); homotetramer (isoform MAT I)
Names used: MAT I (isoform); MAT III (isoform); methionine adenosyltransferase

Cha, I.; Nam, Y.; Seo, M. Isolation, expression, and characterization of S-adenosyl-L-methionine synthetase from Lactobacillus paraplantarum 72815 (2015), Food Sci. Biotechnol., 24, 1447-1451.
Organisms: Lactiplantibacillus paraplantarum, Lactiplantibacillus paraplantarum 72815
Natural substrates and products: ATP + L-methionine + H2O -> phosphate + diphosphate + S-adenosyl-L-methionine [Lactiplantibacillus paraplantarum, Lactiplantibacillus paraplantarum 72815]
KM: 1.47 mM for L-methionine (at pH 8.5 and 40°C) [Lactiplantibacillus paraplantarum]; 2.84 mM for ATP (at pH 8.5 and 40°C) [Lactiplantibacillus paraplantarum]
Subunits: x * 43000, SDS-PAGE [Lactiplantibacillus paraplantarum]; x * 42663, calculated from amino acid sequence [Lactiplantibacillus paraplantarum]
Molecular weight: 43000 Da (x * 43000, SDS-PAGE) [Lactiplantibacillus paraplantarum]
pH optimum: 8.5 [Lactiplantibacillus paraplantarum]
pH range: 8-9 (more than 60% activity between pH 8.0 and 9.0. There is no activity below pH 6.0) [Lactiplantibacillus paraplantarum]
Temperature optimum: 40 °C [Lactiplantibacillus paraplantarum]
Temperature range: 20-50 °C (more than 50% activity between 20 and 50°C. The activity is low below 20°C and above 55°C with less than 20% relative activity) [Lactiplantibacillus paraplantarum]
pI: 4.7 (calculated from amino acid sequence) [Lactiplantibacillus paraplantarum]
Thermal stability: 35 °C (the enzyme is stable with a residual activity over 85% after incubation at 35°C for 2 h) [Lactiplantibacillus paraplantarum]
Cloning: expressed in Escherichia coli BL21(DE3) cells [Lactiplantibacillus paraplantarum]
Purification: Ni-NTA column chromatography, and gel filtration [Lactiplantibacillus paraplantarum]
Names used: S-adenosyl-L-methionine synthetase [Lactiplantibacillus paraplantarum]; SAM synthetase [Lactiplantibacillus paraplantarum]; SAM-s [Lactiplantibacillus paraplantarum]

Liu, Y.; Chen, B.; Wang, Z.; Liu, L.; Tan, T. Functional characterization of a thermostable methionine adenosyltransferase from Thermus thermophilus HB27 (2016), Front. Chem. Sci. Engin., 10, 238-244.
Organisms: Thermus thermophilus, Thermus thermophilus HB27 / ATCC BAA-163 / DSM 7039
Protein: metK (Q72I53) [Thermus thermophilus, Thermus thermophilus HB27 / ATCC BAA-163 / DSM 7039]
Natural substrates and products: ATP + L-methionine + H2O -> phosphate + diphosphate + S-adenosyl-L-methionine [Thermus thermophilus, Thermus thermophilus HB27 / ATCC BAA-163 / DSM 7039]
Metals and ions: Co2+ (high activity in the presence of 20 mM Zn2+) [Thermus thermophilus]; Zn2+ (highest activity in the presence of 20 mM Zn2+) [Thermus thermophilus]
Inhibitors (-): Cu2+ [Thermus thermophilus]; Fe2+ [Thermus thermophilus]; Mn [Thermus thermophilus]
KM: 1.2 mM for L-methionine (at pH 8.0 and 70°C) [Thermus thermophilus]; 4.19 mM for ATP (at pH 8.0 and 70°C) [Thermus thermophilus]
Subunits: x * 45000, SDS-PAGE [Thermus thermophilus]
Molecular weight: 45000 Da (x * 45000, SDS-PAGE) [Thermus thermophilus]
pH optimum: 8 [Thermus thermophilus]
Temperature optimum: 80 °C [Thermus thermophilus]
Temperature range: 30-90 °C (the enzyme shows activity at a broad temperature range, from 30 to 90°C. The reaction rate increases significantly with temperature, and reaches maximum at 80°C) [Thermus thermophilus]
Thermal stability: 70-90 °C (the enzyme retains 60% of its activity after incubation at 70°C for 24 h. The enzyme is nearly inactivated after 1 h and 10 h incubation at 90°C and 80°C, respectively) [Thermus thermophilus]
Cloning: expressed in Escherichia coli BL21(DE3) cells [Thermus thermophilus]
Purification: Ni-NTA column chromatography [Thermus thermophilus]
Names used: MAT [Thermus thermophilus]; methionine adenosyltransferase [Thermus thermophilus]

Guo, Z.; Tan, J.; Zhuo, C.; Wang, C.; Xiang, B.; Wang, Z. Abscisic acid, H2O2 and nitric oxide interactions mediated cold-induced S-adenosylmethionine synthetase in Medicago sativa subsp. falcata that confers cold tolerance through up-regulating polyamine oxidation (2014), Plant Biotechnol. J., 12, 601-612.
Organisms: Medicago sativa
Protein: SAMS (A4ULF8) (Medicago sativa subsp. falcata, cultivar Hulunbeier)
Natural substrates and products: ATP + L-methionine + H2O -> phosphate + diphosphate + S-adenosyl-L-methionine
Function: physiological function (enzyme overexpression promotes polyamine synthesis and oxidation, which in turn improves H2O2-induced antioxidant protection, as a result enhances tolerance to freezing and chilling stress in transgenic plants)
Expression: up-regulated (the enzyme expression in leaves is greatly induced by cold, abscisic acid, H2O2 and nitric oxide)
Source tissue: leaf; not detected in roots; petiole; stem
Cloning: expressed in Nicotiana tabacum
Names used: S-adenosylmethionine synthetase; SAMS1

Gong, B.; Li, X.; VandenLangenberg, K.M.; Wen, D.; Sun, S.; Wei, M.; Li, Y.; Yang, F.; Shi, Q.; Wang, X. Overexpression of S-adenosyl-L-methionine synthetase increased tomato tolerance to alkali stress through polyamine metabolism (2014), Plant Biotechnol. J., 12, 694-708.
Organisms: Solanum lycopersicum
Protein: SAM1 (P43280)
Natural substrates and products: ATP + L-methionine + H2O -> phosphate + diphosphate + S-adenosyl-L-methionine
Function: physiological function (transgenic tomato plants overexpressing SAMS1 exhibit a significant increase in tolerance to alkali stress and maintained nutrient balance, higher photosynthetic capacity and lower oxidative stress compared with wild type lines)
Source tissue: leaf; root
Names used: S-adenosyl-L-methionine synthetase; SAM synthetase; SAMS1

Gong, B.; Wang, X.; Wei, M.; Yang, F.; Li, Y.; Shi, Q. Overexpression of S-adenosylmethionine synthetase 1 enhances tomato callus tolerance to alkali stress through polyamine and hydrogen peroxide cross-linked networks (2016), Plant Cell, 124, 377-391.
Organisms: Solanum lycopersicum
Protein: SAM1 (P43280)
Natural substrates and products: ATP + L-methionine + H2O -> phosphate + diphosphate + S-adenosyl-L-methionine
Function: physiological function (enzyme overexpression is positively correlated with polyamine and hydrogen peroxide accumulation leading to improve alkali stress tolerance)
Source tissue: callus
Names used: S-adenosylmethionine synthetase 1; SAMS1

Murray, B.; Antonyuk, S.V.; Marina, A.; Lu, S.C.; Mato, J.M.; Hasnain, S.S.; Rojas, A.L. Crystallography captures catalytic steps in human methionine adenosyltransferase enzymes (2016), Proc. Natl. Acad. Sci. USA, 113, 2104-2109.
Organisms: Homo sapiens
Protein: MAT2B (Q9NZL9)
Natural substrates and products: ATP + L-methionine + H2O -> phosphate + diphosphate + S-adenosyl-L-methionine
Crystal structure: in complex with S-adenosyl-L-methionine, L-methionine, and 4-nitrophenyl phosphate, vapor diffusion method, using 0.1 M HEPES pH 7.5 and 30% (w/v) PEG 600
Names used: MATalpha2 (catalytic subunit); methionine adenosyltransferase

Elremaly, W.; Mohamed, I.; Rouleau, T.; Lavoie, J.C. Impact of glutathione supplementation of parenteral nutrition on hepatic methionine adenosyltransferase activity (2016), Redox Biol., 8, 18-23.
Organisms: Cavia porcellus
Natural substrates and products: ATP + L-methionine + H2O -> phosphate + diphosphate + S-adenosyl-L-methionine
Expression: down-regulated (the enzyme is inhibited by peroxides contaminating parenteral nutrition)
Source tissue: liver
Names used: MAT; methionine adenosyltransferase

Liu, Y.; Wang, W.; Zhang, W.; Dong, Y.; Han, F.; Raza, M.; Liu, L.; Tan, T.; Feng, Y. Structure of a thermostable methionine adenosyltransferase from: Thermus thermophilus HB27 reveals a novel fold of the flexible loop (2016), RSC Adv., 6, 41743-41750.
Organisms: Thermus thermophilus, Thermus thermophilus HB27 / ATCC BAA-163 / DSM 7039
Protein: metK (Q72I53) [Thermus thermophilus, Thermus thermophilus HB27 / ATCC BAA-163 / DSM 7039]
Natural substrates and products: ATP + L-methionine + H2O -> phosphate + diphosphate + S-adenosyl-L-methionine [Thermus thermophilus, Thermus thermophilus HB27 / ATCC BAA-163 / DSM 7039]
Subunits: homodimer (2 * 42000, SDS-PAGE) [Thermus thermophilus]
Molecular weight: 42000 Da (2 * 42000, SDS-PAGE) [Thermus thermophilus]
Thermal stability: 40-60 °C (the enzyme activity is unchanged between 40 and 60°C after 24 h, while at 80°C, the enzyme activity drops to zero in 15 min) [Thermus thermophilus]
Crystal structure: hanging drop vapor diffusion method, using 0.01 M iron-(III)-chloride hexahydrate, 0.1 M sodium citrate tribasic dehydrate pH 5.6 and 10% (v/v) Jeffamine M-600 [Thermus thermophilus]
Cloning: expressed in Escherichia coli BL21(DE3) cells [Thermus thermophilus]
Purification: Ni-NTA column chromatography, and Superdex-200 gel filtration [Thermus thermophilus]
Names used: MAT [Thermus thermophilus]; methionine adenosyltransferase [Thermus thermophilus]; S-adenosylmethionine synthase [Thermus thermophilus]